SynGO synapse annotation of Vti1a
Organism: Rattus norvegicus
Type: Gene Ontology causal activity model
Rationale: Figure 3: vti1a is localized to small synaptic vesicles in the mossy fiber nerve terminals by immuno-electron microscopy. While labeling at the synapse was abundant, vti1a was also found in high abundance at Golgi and TGN (Figure 2) Figure 6: vti1a is enriched in biochemical preparations enriched in synaptic vesicles. Based on the known transmembrane topology of this protein, "integral component of ... membrane" term was selected.. Experimental description: M&M, section on EM: "Adult rat brain was isolated after transcardial perfusion with 4% paraformaldehyde, cut into 200-m slices using a vibratome, and blocks containing the mossy fiber area were cut out." no clear specification of the antibody used for EM, but probably the same as used in previous paper by same authors; PMID:10908612
Gene products: Vti1a

Annotated activities:
1. activity of Vti1a [PMID 12067063]
   occurs in: synaptic vesicle membrane (part of hippocampal mossy fiber to CA3 synapse) [PMID 12067063]